Text mining of the figure suggests these Homo sapiens genes: ACAT1, ACAT2, HMGCS1, HMGCS2, HMGCR, MVK, MVD, FDPS

Paper: Gene coexpression network for trans-1,4-polyisoprene biosynthesis involving mevalonate and methylerythritol phosphate pathways in Eucommia ulmoides Oliver. Yuji Tokumoto, et al. Plant Biotechnol (Tokyo). 2017;34(3):165-172. PMC6565995
Pathway figure: Gene coexpression network for trans-1,4-polyisoprene biosynthesis involving mevalonate and methylerythritol phosphate pathways in Eucommia ulmoides Oliver
